Target: DBNDD2
Organism: Homo sapiens
Identifier: Q9BQY9
Protein name: Dysbindin domain-containing protein 2

Regulation collected from pathway and interaction resources:
- AR (Androgen receptor) regulates transcription of DBNDD2 [HTRIdb; PMID 20610535]
- Binding partners, no direction known: CALCOCO2 [HPRD, SPIKE; PMID 16189514, 17145710]

Intercellular roles and location: intracellular